Automatic matches of the figure's words to Homo sapiens gene names (unchecked): SIRT1, TSC2, MTOR

Caption: SIRT1 regulates the signaling pathway diagram
Paper: Advancements in research on the anti-aging effects and mechanisms of flavonoids in natural products. Wan-yu Li, et al. Front Med (Lausanne). 2025;12(NA). PMC12403997, F6
Pathway figure: Advancements in research on the anti-aging effects and mechanisms of flavonoids in natural products
